LPGAT1 (Homo sapiens): relations recorded in Recon X
Pathway Commons derived these pairs by rule from the database's reactions. Any PMIDs belong to those reactions, and may not test the pair.

LPGAT1 catalyses a step that follows the step catalysed by ACAA2 [PMID 6361812, 8132483, 14598172, 20195903, 20490924]; ACADM [PMID 6361812, 8132483, 14598172, 20195903, 20490924]; ACSM1 [PMID 3297476, 6361812, 8132483, 11470804, 14598172]; BBOX1 [PMID 6361812, 8132483, 9753662, 14598172]; CPT1A [PMID 44, 3955080, 6361812, 7551818, 7977144, 8132483 and 31 more]; CPT1B [PMID 44, 3955080, 6361812, 7551818, 7977144, 8132483 and 31 more]; CPT1C [PMID 44, 3955080, 6361812, 7551818, 7977144, 8132483 and 31 more]; CPT2 [PMID 44, 3955080, 6361812, 7551818, 7977144, 8132483 and 31 more]; ECHS1 [PMID 6361812, 8132483, 14598172, 20195903, 20490924]; HADH [PMID 6361812, 8132483, 14598172, 20195903, 20490924]; IDH1 [PMID 1735445, 1988962, 2355017, 6361812, 7892212, 8132483 and 1 more]; IDH2 [PMID 1735445, 1988962, 2355017, 6361812, 7892212, 8132483 and 1 more]; SLC22A5 [PMID 6361812, 8132483, 9933568, 12827517, 12883891, 14598172]; SLC25A20 [PMID 6361812, 8132483, 14598172].
LPGAT1 catalyses a step that precedes the step catalysed by CPT1A [PMID 6361812, 8132483, 14598172, 18175080, 20591710]; CPT1B [PMID 6361812, 8132483, 14598172, 18175080, 20591710]; CPT1C [PMID 6361812, 8132483, 14598172, 18175080, 20591710]; CPT2 [PMID 6361812, 8132483, 14598172, 18175080, 20591710]; CRAT [PMID 3759988, 6361812, 8132483, 11257506, 14598172]; SLC25A20 [PMID 6361812, 8132483, 14598172]; SPR [PMID 1735445, 1988962, 2355017, 6361812, 7892212, 8132483 and 1 more].
LPGAT1 controls transport of the chemical (R)-carnitine [PMID 6361812, 8132483, 14598172]; butyryl-CoA(4-) [PMID 6361812, 8132483, 14598172].